Caption: A schematic representation of the anthocyanin biosynthesis pathway in mulberry fruit. Genes colored green are involved in all anthocyanin biosynthesis pathways, whereas those colored red control myricetin synthesis
Paper: Comparative transcriptome analysis of mulberry reveals anthocyanin biosynthesis mechanisms in black (Morus atropurpurea Roxb.) and white (Morus alba L.) fruit genotypes. Gaiqun Huang, et al. BMC Plant Biol. 2020;20:279. PMC7301479, Fig. 3
Pathway figure: The anthocyanin biosynthesis pathway in mulberry fruit
